# EutR regulon

Organism: Rhizobium etli CFN 42
Source: RegPrecise 3
Regulator type: Transcription factor
Size: 11 genes in 3 operons
Method: comparative genomics reconstruction; positions are relative to the first gene's start codon

Regulated operons:
- doeX. Site: TGAAAATCAGTTCAAT at -87 (score 3.9). Genes: doeX (RHE_PF00189): Transcriptional regulator, AsnC family.
- EutR. Site: ATTGAACTGATTTTCA at -30 (score 3.9). Genes: EutR (RHE_PF00188): Transcriptional regulator of GntR family with aminotransferase-like domain.
- ehuA-ehuB-ehuC-ehuD-eutA-eutB-eutC-eutD-eutE. Sites: ATTGTCATGATATTAT at -88 (score 3.1); ATTGACATGATTTTCG at -65 (score 3.6). Genes: ehuA (RHE_PF00187): ectoine/hydroxyectoine ABC transporter, ATP-binding protein; ehuB (RHE_PF00186): ectoine/hydroxyectoine ABC transporter, solute-binding protein; ehuC (RHE_PF00185): ectoine/hydroxyectoine ABC transporter, permease protein EhuC; ehuD (RHE_PF00184): ectoine/hydroxyectoine ABC transporter, permease protein EhuD; eutA (RHE_PF00183): ectoine utilization protein, pyridoxal-5'-phosphate-dependent decarboxylase/isomerase; eutB (RHE_PF00182): ectoine utilization protein, threonine dehydratase (EC 4.3.1.19); eutC (RHE_PF00181): ectoine utilization protein EutC; eutD (RHE_PF00180): ectoine utilization protein EutD, dipeptidase; eutE (RHE_PF00179): ectoine utilization protein EutE, deacylase.

Biological process: Ectoine utilization
Regulator family: GntR/MocR
Regulator locus tag: RHE_PF00188
Regulog: EutR - Rhizobiales
